LRRC34P2 (Homo sapiens): relations recorded in Comparative Toxicogenomics Database

LRRC34P2 is affected by cadmium dichloride [PMID 26472689].